Relations of Homo sapiens SCD in PhosphoSitePlus, through Pathway Commons

SCD has its phosphorylation controlled by EGFR [PMID 25159151, 25814448, 28724430].